(Gal)3 (GlcNAc)2 (S)2
KEGG glycan G13032

Properties
Mass: 1071
Composition: (Gal)3 (GlcNAc)2 (S)2

Cross-references
GlyTouCan: G82768YB
JCGGDB: JCGG-STR016150
